# Scribble_complex_DLG5-LLGL1_variant
Type: complex
Organism: Homo sapiens
Identifier: SIGNOR-C508
Members: SCRIB, LLGL1, DLG5

Curated causal relations that act on it:
1. DLG5 (MAGUK scaffold protein DLG5) is a component of Scribble_complex_DLG5-LLGL1_variant (complex).
  Evidence (PMID 23397623; Homo sapiens): The Scribble polarity complex or module is one of the three polarity modules that regulate cell polarity in multiple epithelia including blood-tissue barriers. This protein complex is composed of Scribble, Lethal giant larvae (Lgl) and Discs large (Dlg), which are well conserved across species from fruitflies and worms to mammals.
2. LLGL1 (Lethal(2) giant larvae protein homolog 1) is a component of Scribble_complex_DLG5-LLGL1_variant (complex).
  Evidence (PMID 23397623; Homo sapiens): The Scribble polarity complex or module is one of the three polarity modules that regulate cell polarity in multiple epithelia including blood-tissue barriers. This protein complex is composed of Scribble, Lethal giant larvae (Lgl) and Discs large (Dlg), which are well conserved across species from fruitflies and worms to mammals.
3. SCRIB (Protein scribble homolog) is a component of Scribble_complex_DLG5-LLGL1_variant (complex).
  Evidence (PMID 23397623; Homo sapiens): The Scribble polarity complex or module is one of the three polarity modules that regulate cell polarity in multiple epithelia including blood-tissue barriers. This protein complex is composed of Scribble, Lethal giant larvae (Lgl) and Discs large (Dlg), which are well conserved across species from fruitflies and worms to mammals.